neurog1 (ZFIN:ZDB-GENE-990415-174)
Organism: Danio rerio
Type: Gene Ontology causal activity model

Annotated activities:
- neurog1 acts causally upstream of or within peripheral nervous system neuron development [mutant phenotype: PMID 17035528]
- neurog1 acts causally upstream of or within posterior lateral line nerve development [mutant phenotype: PMID 18716202]
- neurog1 acts causally upstream of or within axonal fasciculation [mutant phenotype: PMID 21965609]
- neurog1 acts causally upstream of or within axon regeneration [mutant phenotype: PMID 19962310]
- neurog1 acts causally upstream of or within negative regulation of neurogenesis [mutant phenotype: PMID 15677337]
- neurog1 acts causally upstream of or within olfactory placode development [genetic interaction: PMID 21965609]
- neurog1 acts causally upstream of or within dorsal spinal cord development [mutant phenotype: PMID 25179866]
- neurog1 acts causally upstream of or within nervous system development [mutant phenotype: PMID 12890499]
- neurog1 acts causally upstream of or within anterior lateral line nerve development [mutant phenotype: PMID 20171200]
- neurog1 acts causally upstream of or within neuromast development [mutant phenotype: PMID 17443814]
- neurog1 acts causally upstream of or within forebrain neuron development [mutant phenotype: PMID 16549779]
- neurog1 acts causally upstream of or within habenula development [genetic interaction: PMID 27387288]
- neurog1 acts causally upstream of or within olfactory bulb development [mutant phenotype: PMID 21965609]
- neurog1 has protein binding [physical interaction: PMID 15590746]